Organism: Picea mariana (Black spruce) (Abies mariana)

Member: Dolichyl-diphosphooligosaccharide--protein glycosyltransferase subunit DAD1, gene DAD1, UniProt O65085
  Location: Endoplasmic reticulum membrane; Multi-pass membrane protein
  Function: Subunit of the oligosaccharyl transferase (OST) complex that catalyzes the initial transfer of a defined glycan (Glc(3)Man(9)GlcNAc(2) in eukaryotes) from the lipid carrier dolichol-pyrophosphate to an asparagine residue within an Asn-Xaa-Ser/Thr consensus motif in nascent polypeptide chains, the first step in protein N-glycosylation. N-glycosylation occurs cotranslationally and the complex associates with the Sec61 complex at the channel-forming translocon complex that mediates protein translocation across the endoplasmic reticulum (ER). All subunits are required for a maximal enzyme activity.

Pathway: protein glycosylation (protein modification) in Picea mariana (Black spruce) (Abies mariana).
